Possible Caenorhabditis elegans genes, matched automatically to the figure's text: ins-33, ins-3, daf-2, daf-16, ife-1, let-363, daf-15, rsks-1, daf-7, daf-5, daf-3, daf-1, glp-1

Caption: Physiological pathway control of stem cell fate and/or cell cycle in larvae. Signaling pathways: DAF-2 insulin-like signaling pathway (top), TOR (middle), and DAF-7 TGFβ (bottom) promote mitotic cell cycle progression (blue) and/or stem cell fate (green). Gene products that inhibit these activities shown in red.
Paper: Biology of the Caenorhabditis elegans Germline Stem Cell System. E. Jane Albert Hubbard, et al. Genetics. 2019 Dec;213(4):1145-1188. PMC6893382, F8
Pathway figure: Physiological pathway control of stem cell fate and/or cell cycle in larvae
